Queuine tRNA-ribosyltransferase subunit QTRTD1 (gene QTRTD1, UniProt Q9H974, HMDBP09170, locus 3q13.31); also called Queuine tRNA-ribosyltransferase domain-containing protein 1

Organism: Homo sapiens
Type: enzyme
Location: Cytoplasm; Mitochondrion
General function: Involved in queuine tRNA-ribosyltransferase activity
Specific function: Interacts with QTRT1 to form an active queuine tRNA-ribosyltransferase. This enzyme exchanges queuine for the guanine at the wobble position of tRNAs with GU(N) anticodons (tRNA-Asp, -Asn, -His and -Tyr), thereby forming the hypermodified nucleoside queuosine (Q) (7-(((4,5-cis-dihydroxy-2-cyclopenten-1-yl)amino)methyl)-7-deazaguanosine) (By similarity).
Domains: TGT (PF01702)

Reactions:
Guanine(34) in tRNA+Queuine = queuosine(34) in tRNA+Guanine (experimental data)
tRNA guanine + Queuine = tRNA queuine + Guanine (experimental data; R03789)
tRNA guanine + 7-Aminomethyl-7-carbaguanine = tRNA 7-aminomethyl-7-carbaguanine + Guanine (experimental data; R10209)

Associated metabolites:
Queuine; Guanine; 7-Aminomethyl-7-carbaguanine

Pathways:
tRNA-queuosine biosynthesis

Gene Ontology:
Biological process: queuosine biosynthetic process
Cellular component: mitochondrion
Function: catalytic activity; queuine trna-ribosyltransferase activity; transferase activity, transferring pentosyl groups; transferase activity; transferase activity, transferring glycosyl groups
Molecular function: queuine tRNA-ribosyltransferase activity; metal ion binding
Process: cellular macromolecule metabolic process; metabolic process; macromolecule metabolic process; rna metabolic process; queuosine biosynthetic process; trna modification; ncrna metabolic process; trna metabolic process; trna processing

References:
PMID 14702039, PMID 15489334, PMID 16641997